Heme A biosynthesis in Wolbachia sp. subsp. Drosophila simulans (strain wRi)

Class: Porphyrin-containing compound metabolism

Sub-pathway: heme A from heme O
Step 1 of 1: Heme A synthase, gene ctaA (WRi_003120), UniProt C0R5T8, EC 1.17.99.9
  Fe(II)-heme o + 2 A + H2O => Fe(II)-heme a + 2 AH2 [RHEA:63388]
  Cofactors: heme b
  Location: Cell membrane; Multi-pass membrane protein
  Function: Catalyzes the conversion of heme O to heme A by two successive hydroxylations of the methyl group at C8. The first hydroxylation forms heme I, the second hydroxylation results in an unstable dihydroxymethyl group, which spontaneously dehydrates, resulting in the formyl group of heme A.
  Evidence for the pathway: by sequence model
